Network: IQ to DNA adducts
KEGG network element N01372, Homo sapiens
Type: Env factor

Definition
IQ -- CYP1A2 >> (NAT1,NAT2) -> N-Acetoxy-IQ == DNA

Steps
(1) IQ (2-Amino-3-methylimidazo[4, 5-f]quinoline) is converted or moved to N-Acetoxy-IQ by CYP1A2, then (NAT1,NAT2).
(2) N-Acetoxy-IQ forms a complex with DNA.

Perturbants
C19180 (IQ)  2-Amino-3-methylimidazo[4,5-f]quinoline

Metabolites
N-Acetoxy-IQ (C20290)
DNA (C00039)

Genes
CYP1A2; cytochrome P450 family 1 subfamily A member 2 (GeneID 1544)
NAT1; N-acetyltransferase 1 (GeneID 9)
NAT2; N-acetyltransferase 2 (GeneID 10)

Network maps
DNA adduct formation (cancer) (nt06250)

Pathways
Chemical carcinogenesis - DNA adducts (hsa05204)

Diseases
Breast cancer (H00031)

References
Immonen E et al. Toxicokinetics of the food-toxin IQ in human placental perfusion is not affected by ABCG2 or xenobiotic metabolism. Placenta 31:641-8 (2010) doi:10.1016/j.placenta.2010.05.002
Metry KJ et al. Effect of rapid human N-acetyltransferase 2 haplotype on DNA damage and mutagenesis induced by 2-amino-3-methylimidazo-[4,5-f]quinoline (IQ) and 2-amino-3,8-dimethylimidazo-[4,5-f]quinoxaline (MeIQx). Mutat Res 684:66-73 (2010) doi:10.1016/j.mrfmmm.2009.12.001
Williams JA et al. Pathways of heterocyclic amine activation in the breast: DNA adducts of 2-amino-3-methylimidazo[4,5-f]quinoline (IQ) formed by peroxidases and in human mammary epithelial cells and fibroblasts. Mutagenesis 15:149-54 (2000) doi:10.1093/mutage/15.2.149
